hsp-16.48 (WB:WBGene00002019)
GO-CAM causal activity model. Organism: Caenorhabditis elegans.

Annotated activities:
- hsp-16.48 acts in response to heat [PMID 1550963]
- hsp-16.48 acts in determination of adult lifespan [PMID 14668486]